OSGIN1: innate immunity interactions
Curated in InnateDB. Organism: Homo sapiens.

- AES interacts with OSGIN1 (physical association). two hybrid, PMID 25416956